Pathway: L-serine biosynthesis
Organism: Shewanella sp. (strain MR-7)

Class: Amino-acid biosynthesis

Sub-pathway: L-serine from 3-phospho-D-glycerate
Step 2 of 3: Phosphoserine aminotransferase, gene serC (Shewmr7_2058), UniProt Q0HV09, EC 2.6.1.52
  O-phospho-L-serine + 2-oxoglutarate = 3-phosphooxypyruvate + L-glutamate [RHEA:14329]
  4-(phosphooxy)-L-threonine + 2-oxoglutarate = (R)-3-hydroxy-2-oxo-4-phosphooxybutanoate + L-glutamate [RHEA:16573]
  Cofactors: pyridoxal 5'-phosphate
  Location: Cytoplasm
  Evidence for the pathway: by sequence model
